Relations between molecules in a Homo sapiens pathway from NCI Pathway Interaction Database.
These relations were computed from reaction records, so a cited paper may support only one of the underlying steps.

sphingosine 1-phosphate affects GNA11, GNA12, GNA13, GNA14, GNA15, GNAI1, GNAI2, GNAI3, GNAO1, GNAZ, S1PR4, S1PR5; GNAQ, S1PR3 [PMID 25980589]; S1PR1 [PMID 24399507]; S1PR2 [PMID 26518876].
ABCC1 changes the state of GNA11, GNA14, GNA15, GNAQ [PMID 17050692]; GNA12 [PMID 9854026, 10617617, 11705398, 12761884, 17050692]; GNA13 [PMID 9854026, 10617617, 12761884, 17050692]; GNAI1, GNAI2, GNAI3, GNAO1, GNAZ [PMID 12761884, 17050692]; S1PR1 [PMID 2160972, 8626678, 8878560, 10488065, 10617617, 10753843 and 5 more]; S1PR2, S1PR3 [PMID 2160972, 8626678, 8878560, 9854026, 10488065, 10617617 and 6 more]; S1PR4 [PMID 2160972, 8626678, 8878560, 10488065, 10617617, 10753843 and 6 more]; S1PR5 [PMID 2160972, 8626678, 8878560, 10488065, 10617617, 10753843 and 7 more].
SGPP1 catalyses a step that precedes the step catalysed by SPHK1 [PMID 8413613, 10463951]; SPHK2.
SPHK1 catalyses a step that precedes the step catalysed by SGPP1 [PMID 12815058]; SPHK2.
SPHK2 catalyses a step that precedes the step catalysed by SGPP1 [PMID 12815058].
sphinganine 1-phosphate is consumed under control of SGPP1 [PMID 12815058].
Safingol ( L-threo-sphinganine) is consumed under control of SPHK1, SPHK2.
sphingosine 1-phosphate is consumed under control of SGPL1 [PMID 14570870]; SGPP1, SPHK1, SPHK2 [PMID 12531554, 12815058, 16520486, 16584625, 16996023].
sphinganine 1-phosphate is used to produce sphingosine [PMID 12815058].
Safingol ( L-threo-sphinganine) is used to produce sphinganine 1-phosphate.
sphingosine 1-phosphate is used to produce sphingosine [PMID 12531554, 12815058, 16520486, 16584625, 16996023]; O-phosphoethanolamine, hexadecenal [PMID 14570870].
SGPL1 controls production of O-phosphoethanolamine [PMID 11018465, 14570870, 18558101, 30090628, 30635364]; hexadecenal [PMID 14570870].
SGPP1 controls production of sphingosine [PMID 12531554, 12815058, 16520486, 16584625, 16996023].
Each of SPHK1, SPHK2 controls production of sphingosine [PMID 12531554, 12815058, 16520486, 16584625, 16996023]; sphinganine 1-phosphate.
ABCC1 controls transport of the chemical sphingosine 1-phosphate [PMID 17050692].
Found in complexes with one another: GNAI1, S1PR4.
Found in complexes with one another: GNAI2, S1PR4.
Found in complexes with one another: GNAI3, S1PR4.
Found in complexes with one another: GNAO1, S1PR4.
Found in complexes with one another: GNAZ, S1PR4.
Found in complexes with one another: GNA11, S1PR3.
Found in complexes with one another: GNA14, S1PR3.
Found in complexes with one another: GNA15, S1PR3.
Found in complexes with one another: GNAQ, S1PR3.
Found in complexes with one another: GNA12, GNA13, S1PR2.
Found in complexes with one another: GNA12, S1PR5.

Genes (21): ABCC1, GNA11, GNA12, GNA13, GNA14, GNA15, GNAI1, GNAI2, GNAI3, GNAO1, GNAQ, GNAZ, S1PR1, S1PR2, S1PR3, S1PR4, S1PR5, SGPL1, SGPP1, SPHK1, SPHK2
Small molecules (6): O-phosphoethanolamine; Safingol ( L-threo-sphinganine); hexadecenal; sphinganine 1-phosphate; sphingosine; sphingosine 1-phosphate

Pathway: Sphingosine 1-phosphate (S1P) pathway